3-(9Z-octadecenoyl)-sn-glycero-1-phospho-(1'-sn-glycerol) + H2O = sn-glycero-1-phospho-(1'-sn-glycerol) + (9Z)-octadecenoate + H(+)
Rhea reaction RHEA:87643

Participants:
- 3-(9Z-octadecenoyl)-sn-glycero-1-phospho-(1'-sn-glycerol) [(S,S)-3-oleoylglycero-1-phospho-1'-glycerol(1−)]: CHEBI:139152; formula C24H46O9P, charge -1; SMILES CCCCCCCC/C=C\CCCCCCCC(=O)OC[C@H](O)COP(=O)([O-])OC[C@@H](O)CO
- H2O [water]: CHEBI:15377; formula H2O, charge 0; SMILES O
- sn-glycero-1-phospho-(1'-sn-glycerol) [sn-glycero-1-phospho-(1'-sn-glycerol)(1−)]: CHEBI:197411; formula C6H14O8P, charge -1
- (9Z)-octadecenoate [oleate]: CHEBI:30823; formula C18H33O2, charge -1; SMILES CCCCCCCC/C=C\CCCCCCCC(=O)[O-]
- H(+) [hydron]: CHEBI:15378; formula H, charge 1; SMILES [H+]
Status: approved, chemically balanced.

Literature: PMID:40335701
